(R)-Acetoin (cpd19008) in ModelSEED biochemistry

formula C4H8O2, charge 0, mass 88.0; SMILES CC(=O)[C@@H](C)O; InChIKey ROWKJAVDOGWPAT-GSVOUGTGSA-N

Synonyms: (-)-acetoin; (3R)-3-hydroxybutan-2-one; (R)-2-Acetoin; (R)-2-acetoin; (R)-3-Hydroxy-2-butanone; (R)-3-Hydroxybutan-2-one; (R)-3-hydroxy-2-butanone; (R)-3-hydroxybutan-2-one

KEGG C00810; MetaCyc CPD-10353; ChEBI 15686; BiGG actn__R

Formed in:
- H+ + (S)-2-Acetolactate => CO2 + (R)-Acetoin (rxn15383, EC 4.1.1.5)
- NAD + (R,S)-2,3-butanediol <=> NADH + H+ + (R)-Acetoin (rxn21329, EC 1.1.1.4)
- NAD + (S,S)-2,3-Butanediol <=> NADH + H+ + (R)-Acetoin (rxn35561)
- NAD + BDOH <=> NADH + H+ + (R)-Acetoin (rxn39373, EC 1.1.1.4)
Consumed in:
- (R)-Acetoin + alpha-D-Ribose 5-phosphate <=> Acetaldehyde + 1-Deoxy-D-altro-heptulose 7-phosphate (rxn15320, EC 2.2.1.4)
- NAD + (R)-Acetoin <=> NADH + H+ + DTYL (rxn15373, EC 1.1.1.303)
- NAD + CoA + (R)-Acetoin <=> NADH + Acetyl-CoA + H+ + Acetaldehyde (rxn16365, EC 2.3.1.190)
- NADP + (R)-Acetoin <=> NADPH + H+ + DTYL (rxn39370)
- (R)-Acetoin <=> ACTN (rxn39374, EC 5.1.2.4)